tetradecanoate + reduced [NADPH--hemoprotein reductase] + O2 = 11-hydroxytetradecanoate + oxidized [NADPH--hemoprotein reductase] + H2O + H(+)
Rhea reaction RHEA:66884

Left side:
- tetradecanoate: CHEBI:30807; formula C14H27O2, charge -1; SMILES CCCCCCCCCCCCCC(=O)[O-]
- reduced [NADPH--hemoprotein reductase]: GENERIC:11964; reactive part FMNH2 (CHEBI:57618)
- O2 [dioxygen]: CHEBI:15379; formula O2, charge 0; SMILES O=O
Right side:
- 11-hydroxytetradecanoate [11-hydroxymyristate]: CHEBI:167547; formula C14H27O3, charge -1; SMILES CCCC(O)CCCCCCCCCC(=O)[O-]
- oxidized [NADPH--hemoprotein reductase]: GENERIC:11965; reactive part FMN (CHEBI:58210)
- H2O [water]: CHEBI:15377; formula H2O, charge 0; SMILES O
- H(+) [hydron]: CHEBI:15378; formula H, charge 1; SMILES [H+]
Reaction SMILES (left to right): CCCCCCCCCCCCCC(=O)[O-].CC1=C(C)C=C2C(=C1)NC1=C(NC(=O)NC1=O)N2C[C@H](O)[C@H](O)[C@H](O)COP(=O)([O-])[O-].O=O>>CCCC(O)CCCCCCCCCC(=O)[O-].CC1=C(C)C=C2C(=C1)/N=C1/C(=O)[N-]C(=O)N=C1N2C[C@H](O)[C@H](O)[C@H](O)COP(=O)([O-])[O-].[H]O[H].[H+]
Status: approved, chemically balanced.

Enzymes curated in Swiss-Prot (2 proteins, 2 organisms):
- Homo sapiens (Human): CYP4Z1, Cytochrome P450 4Z1 (Q86W10; physiological direction left-to-right; experimental; PMID:19090726)
- Hypocrea virens (strain Gv29-8 / FGSC 10586) (Gliocladium virens) (Trichoderma virens): CYP505P1, Self-sufficient cytochrome P450 monooxygenase CYP505P1 (G9MLG2; physiological direction left-to-right; experimental; PMID:36607403)

Literature: PMID:19090726, PMID:36607403
